Organism: Mus musculus

Ligands in cell-cell communication lists:
- Ntn1 (Netrin-1): listed by Baccin 2020, Cain 2020, CellTalkDB, ConnectomeDB2025, LIANA mouse consensus, NicheNet v1, OmniPath ligrecextra, Skelly 2018; predicted; stimulation; secreted ligand; curators' verdict: correct; PMID 24876346, 25013897, 12636918, 8861902, 28245592
- Rgma (Repulsive guidance molecule A): listed by Baccin 2020, Cain 2020, CellTalkDB, ConnectomeDB2025, LIANA mouse consensus, NicheNet v1, OmniPath ligrecextra, Skelly 2018; inferred from the human pair; inhibition; membrane ligand; curators' verdict: correct; PMID 22582881, 15258590, 18485097
- Rgmb (Repulsive guidance molecule B): listed by Baccin 2020, Cain 2020, CellTalkDB, ConnectomeDB2025, LIANA mouse consensus, OmniPath ligrecextra, Skelly 2018; inferred from the human pair; membrane ligand; curators' verdict: correct; PMID 27143755, 19944164, 15258590, 25938661
- Ntn3 (Netrin-3): listed by CellTalkDB, ConnectomeDB2025, LIANA mouse consensus, NicheNet v1, OmniPath ligrecextra; inferred from the human pair; stimulation; PMID 15520228, 10366627, 28245592
- Tbc1d24 (TBC1 domain family member 24): listed by Baccin 2020, OmniPath ligrecextra, Skelly 2018; secreted ligand; curators' verdict: incorrect
- Ntn4 (Netrin-4): listed by ConnectomeDB2025, NicheNet v1; predicted; PMID 18719102
- Bmp2 (Bone morphogenetic protein 2): listed by NicheNet v1; predicted
- Cbln4 (Cerebellin-4): listed by ConnectomeDB2025; PMID 35544694
- Cdh15 (Cadherin-15): listed by NicheNet v1; predicted
- Cdh2 (Cadherin-2): listed by NicheNet v1; predicted
- Robo2 (Roundabout homolog 2): listed by NicheNet v1; predicted
- Tnf (Tumor necrosis factor): listed by NicheNet v1; predicted

Receptor: Neo1
Protein name: Neogenin